MNXR99961: D-Galactonate exchange

Reaction: D-galactonate [side 1] = D-galactonate [side 2]
Mass and charge balanced. Transport between compartments.
Compounds:
- D-galactonate (MNXM1734; chebi:12931), C6H11O7, charge -1, SMILES O=C([O-])[C@H](O)[C@@H](O)[C@@H](O)[C@H](O)CO

The same reaction in each source database:
- BiGG EX_galctn__D_e (D-Galactonate exchange): D-Galactonate [model boundary] = D-Galactonate [extracellular]
- BiGG GALCTNtex (D-galactonate transport via diffusion (extracellular to periplasm)): D-Galactonate [periplasm] = D-Galactonate [extracellular]
- ModelSEED rxn08579 (D-galactonate transport via diffusion (extracellular to periplasm); D-galactonate transport via diffusion; GALCTNtex): D-Galactonate [inside] = D-Galactonate [outside]
- VMH GALCTN_Dtex: D-Galactonate [extracellular] => D-Galactonate [periplasm]
- VMH GALMANNANtex: Carob galactomannan [extracellular] => Carob galactomannan [periplasm]
